One subsystem of Curated model of A. baumannii AYE (BioModels MODEL2406250007), a genome-scale metabolic model of Acinetobacter baumannii AYE: 1 reaction.

reaction | equation | compartment | EC | gene rule | PMID
D-alanine transport via proton symport | D-Alanine [extracellular space] + H+ [extracellular space] => D-Alanine [cytosol] + H+ [cytosol] | several | - | - | -

Subsystem: DALA transport